# Nitric-oxide synthase, endothelial (Nitric oxide synthase, endothelial, NOS3, UniProt P29474)

Organism: Homo sapiens
Cofactors: Heme, FAD, Flavin Mononucleotide, Tetrahydrobiopterin
EC: 1.14.13.39
Copies in the complex: 2

## Reactions catalysed
Doxorubicin + NADH => Doxorubicin-semiquinone + NAD

## Reactions it takes part in
Nitric-oxide synthase, endothelial => Nitric oxide

## Regulation
Calcium activates (+) Nitric-oxide synthase, endothelial
Nitric-oxide synthase, endothelial activates (+) Nitric oxide

## Function
Produces nitric oxide (NO) which is implicated in vascular smooth muscle relaxation through a cGMP-mediated signal transduction pathway. NO mediates vascular endothelial growth factor (VEGF)-induced angiogenesis in coronary vessels and promotes blood clotting through the activation of platelets. Isoform eNOS13C: Lacks eNOS activity, dominant-negative form that may down-regulate eNOS activity by forming heterodimers with isoform 1.